Text mining of the figure suggests these Homo sapiens genes: UST, TYK2, STAT4, JAK2, IL23R, STAT3

Caption: UST treatments specifically target the IL-12/IL-23 signaling pathway. IL-12 and IL-23 signal through different receptor complexes. IL-12 signals through a receptor complex composed of IL-12Rβ1 and IL-12Rβ2, whereas IL-23 signals via IL-12Rβ1 and IL-23R. Both IL­12R and IL­23R interact with the JAK family members JAK2 and TYK2 and then assist in phosphorylating of STAT4 and STAT3; IL­12 signals via pSTAT4, whereas IL­23 mainly linked to pSTAT3. The p40 subunit of both IL-12 and IL-23 attaches directly to IL-12Rβ1 and acts as a common regulator for both signaling pathways. UST targets the shared p40 subunit of IL-12 and IL-23, thereby inhibiting the development of IFN-γ–producing Th1 cells, IL-17–producing Th17 cells, and the turning on of other immune cells such as NK cells, B cells, ILCs, NKT cells, and γδT cells. UST, Ustekinumab; IL-12/23, interleukin-12/23; IL-12Rβ1/2, IL-12 receptor beta 1/2; Th1/17 cells, T helper 1/17 cells; IFN-γ, interferon-γ; NK cells, natural killer cells; ILCs, innate lymphoid cells; NKT cells, natural killer T cells
Paper: Research progress of Ustekinumab in the treatment of inflammatory bowel disease. Weilin Zhang, et al. Front Immunol. 2024;15(NA). PMC10917885, F1
Pathway figure: UST treatments specifically target the IL-12/IL-23 signaling pathway
